Pyruvate fermentation to lactate in Streptococcus agalactiae serotype III (strain NEM316)

Class: Fermentation

Sub-pathway: (S)-lactate from pyruvate
Step 1 of 1: L-lactate dehydrogenase, gene ldh (gbs0947), UniProt Q8E5N4, EC 1.1.1.27
  (S)-lactate + NAD(+) = pyruvate + NADH + H(+) [RHEA:23444]
  Regulation: Allosterically activated by fructose 1,6-bisphosphate (FBP).
  Location: Cytoplasm
  Evidence for the pathway: by sequence model
